Dimethylallyl diphosphate biosynthesis in Geobacter sulfurreducens (strain ATCC 51573 / DSM 12127 / PCA)

Class: Isoprenoid biosynthesis

Sub-pathway: dimethylallyl diphosphate from (2E)-4-hydroxy-3-methylbutenyl diphosphate
Step 1 of 1: 4-hydroxy-3-methylbut-2-enyl diphosphate reductase, gene ispH (GSU2604), UniProt Q749Y8, EC 1.17.7.4
  isopentenyl diphosphate + 2 oxidized [2Fe-2S]-[ferredoxin] + H2O = (2E)-4-hydroxy-3-methylbut-2-enyl diphosphate + 2 reduced [2Fe-2S]-[ferredoxin] + 2 H(+) [RHEA:24488]
  dimethylallyl diphosphate + 2 oxidized [2Fe-2S]-[ferredoxin] + H2O = (2E)-4-hydroxy-3-methylbut-2-enyl diphosphate + 2 reduced [2Fe-2S]-[ferredoxin] + 2 H(+) [RHEA:24825]
  Cofactors: [4Fe-4S] cluster
  Evidence for the pathway: by sequence model
